MNXR163154: Transport of Tyrtyr, Extracellular

Reaction: PMF (MNXM01) [side 1] + Tyrosyl-Tyrosine (MNXM744969) [side 1] = PMF (MNXM01) [side 2] + Tyrosyl-Tyrosine (MNXM744969) [side 2]
Mass and charge balanced. Transport between compartments.
Compounds:
- PMF (MNXM01; mnx:PMF), H, charge 1, SMILES [H+]
- Tyrosyl-Tyrosine (MNXM744969; biggM:tyrtyr), C18H20N2O5, charge 0, SMILES N[C@H](CC1=CC=C(O)C=C1)C(=O)N[C@@H](CC1=CC=C(O)C=C1)C(=O)O

The same reaction in each source database:
- BiGG TYRTYRt (Transport of Tyrtyr, Extracellular): H+ [cytosol] + Tyrosyl-Tyrosine [cytosol] = H+ [extracellular] + Tyrosyl-Tyrosine [extracellular]
- VMH TYRTYRt: h [extracellular] + Tyrosyl-Tyrosine [extracellular] => h [cytosol] + Tyrosyl-Tyrosine [cytosol]
